Relations of Homo sapiens PLEKHH2 in Comparative Toxicogenomics Database, through Pathway Commons
Pathway Commons computed the links between genes from records about chemicals. Many just mean that two genes share a chemical or a treatment in the cited papers.

PLEKHH2 has its expression controlled by EGF [PMID 24758408]; NOG [PMID 27188386].
PLEKHH2 is affected by 17beta-estradiol [PMID 24758408]; 2,3,7,8-tetrachlorodibenzodioxine [PMID 27913140, 33387578]; 4,4'-sulfonyldiphenol [PMID 31601247]; Aflatoxin B2 alpha [PMID 30157460]; Dasatinib [PMID 20579391]; Silver [PMID 26014281]; aflatoxin B1 [PMID 30157460]; all-trans-retinoic acid [PMID 33167477]; aristolochic acid A [PMID 33212167]; atrazine [PMID 22378314]; benzo[a]pyrene [PMID 27901495]; benzo[e]pyrene [PMID 30157460]; bis(2-ethylhexyl) phthalate [PMID 31163220]; bisphenol A [PMID 30951980, 35817127, 36232920]; cadmium atom [PMID 24376830]; cisplatin [PMID 27392435]; curcumin [PMID 18421014]; cyclosporin A [PMID 25562108]; dimethylarsinous acid [PMID 23487506]; dorsomorphin [PMID 27188386]; doxorubicin [PMID 29803840]; entinostat [PMID 27188386]; fulvestrant [PMID 31601247]; methapyrilene [PMID 30157460]; methylarsonous acid [PMID 23487506].
PLEKHH2 is affected by methylmercury chloride [PMID 28001369]; nickel atom [PMID 24768652]; nickel sulfate [PMID 22714537]; paracetamol [PMID 22230336, 29067470, 33387578]; phenylmercury acetate [PMID 27188386]; silicon dioxide [PMID 25895662, 28425640]; sodium arsenite [PMID 22714537]; testosterone [PMID 33359661]; trichostatin A [PMID 24935251, 27188386, 28542535]; valproic acid [PMID 19101580, 23179753, 24935251, 25979313, 26272509, 27188386 and 2 more]; vorinostat [PMID 27188386]; zoledronic acid [PMID 24714768].